CDP-diacylglycerol--glycerol-3-phosphate 3-phosphatidyltransferase, mitochondrial (gene PGS1, UniProt Q2KJ28, BMDBP00078) (part 7 of 16)

Organism: Bos taurus

Pathways
Cardiolipin Biosynthesis CL(18:0/22:5(7Z,10Z,13Z,16Z,19Z)/20:4(5Z,8Z,11Z,14Z)/22:5(4Z,7Z,10Z,13Z,16Z)) (SMP0078552); Cardiolipin Biosynthesis CL(18:0/22:5(7Z,10Z,13Z,16Z,19Z)/20:4(5Z,8Z,11Z,14Z)/22:5(7Z,10Z,13Z,16Z,19Z)) (SMP0078553); Cardiolipin Biosynthesis CL(18:0/22:5(7Z,10Z,13Z,16Z,19Z)/22:5(4Z,7Z,10Z,13Z,16Z)/16:0) (SMP0078554); Cardiolipin Biosynthesis CL(18:0/22:5(7Z,10Z,13Z,16Z,19Z)/22:5(4Z,7Z,10Z,13Z,16Z)/16:1(9Z)) (SMP0078555); Cardiolipin Biosynthesis CL(18:0/22:5(7Z,10Z,13Z,16Z,19Z)/22:5(4Z,7Z,10Z,13Z,16Z)/18:0) (SMP0078556); Cardiolipin Biosynthesis CL(18:0/22:5(7Z,10Z,13Z,16Z,19Z)/22:5(4Z,7Z,10Z,13Z,16Z)/18:1(11Z)) (SMP0078557); Cardiolipin Biosynthesis CL(18:0/22:5(7Z,10Z,13Z,16Z,19Z)/22:5(4Z,7Z,10Z,13Z,16Z)/18:1(9Z)) (SMP0078558); Cardiolipin Biosynthesis CL(18:0/22:5(7Z,10Z,13Z,16Z,19Z)/22:5(4Z,7Z,10Z,13Z,16Z)/18:2(9Z,12Z)) (SMP0078559); Cardiolipin Biosynthesis CL(18:0/22:5(7Z,10Z,13Z,16Z,19Z)/22:5(4Z,7Z,10Z,13Z,16Z)/20:4(5Z,8Z,11Z,14Z)) (SMP0078560); Cardiolipin Biosynthesis CL(18:0/22:5(7Z,10Z,13Z,16Z,19Z)/22:5(4Z,7Z,10Z,13Z,16Z)/22:5(4Z,7Z,10Z,13Z,16Z)) (SMP0078561); Cardiolipin Biosynthesis CL(18:0/22:5(7Z,10Z,13Z,16Z,19Z)/22:5(4Z,7Z,10Z,13Z,16Z)/22:5(7Z,10Z,13Z,16Z,19Z)) (SMP0078562); Cardiolipin Biosynthesis CL(18:0/22:5(7Z,10Z,13Z,16Z,19Z)/22:5(4Z,7Z,10Z,13Z,16Z)/22:6(4Z,7Z,10Z,13Z,16Z,19Z)) (SMP0078563); Cardiolipin Biosynthesis CL(18:0/22:5(7Z,10Z,13Z,16Z,19Z)/22:5(7Z,10Z,13Z,16Z,19Z)/16:0) (SMP0078564); Cardiolipin Biosynthesis CL(18:0/22:5(7Z,10Z,13Z,16Z,19Z)/22:5(7Z,10Z,13Z,16Z,19Z)/16:1(9Z)) (SMP0078565); Cardiolipin Biosynthesis CL(18:0/22:5(7Z,10Z,13Z,16Z,19Z)/22:5(7Z,10Z,13Z,16Z,19Z)/18:0) (SMP0078566); Cardiolipin Biosynthesis CL(18:0/22:5(7Z,10Z,13Z,16Z,19Z)/22:5(7Z,10Z,13Z,16Z,19Z)/18:1(11Z)) (SMP0078567); Cardiolipin Biosynthesis CL(18:0/22:5(7Z,10Z,13Z,16Z,19Z)/22:5(7Z,10Z,13Z,16Z,19Z)/18:1(9Z)) (SMP0078568); Cardiolipin Biosynthesis CL(18:0/22:5(7Z,10Z,13Z,16Z,19Z)/22:5(7Z,10Z,13Z,16Z,19Z)/18:2(9Z,12Z)) (SMP0078569); Cardiolipin Biosynthesis CL(18:0/22:5(7Z,10Z,13Z,16Z,19Z)/22:5(7Z,10Z,13Z,16Z,19Z)/20:4(5Z,8Z,11Z,14Z)) (SMP0078570); Cardiolipin Biosynthesis CL(18:0/22:5(7Z,10Z,13Z,16Z,19Z)/22:5(7Z,10Z,13Z,16Z,19Z)/22:5(4Z,7Z,10Z,13Z,16Z)) (SMP0078571); Cardiolipin Biosynthesis CL(18:0/22:5(7Z,10Z,13Z,16Z,19Z)/22:5(7Z,10Z,13Z,16Z,19Z)/22:5(7Z,10Z,13Z,16Z,19Z)) (SMP0078572); Cardiolipin Biosynthesis CL(18:0/22:5(7Z,10Z,13Z,16Z,19Z)/22:5(7Z,10Z,13Z,16Z,19Z)/22:6(4Z,7Z,10Z,13Z,16Z,19Z)) (SMP0078573); Cardiolipin Biosynthesis CL(18:0/22:5(7Z,10Z,13Z,16Z,19Z)/22:6(4Z,7Z,10Z,13Z,16Z,19Z)/18:0) (SMP0078574); Cardiolipin Biosynthesis CL(18:0/22:5(7Z,10Z,13Z,16Z,19Z)/22:6(4Z,7Z,10Z,13Z,16Z,19Z)/22:5(4Z,7Z,10Z,13Z,16Z)) (SMP0078575); Cardiolipin Biosynthesis CL(18:0/22:5(7Z,10Z,13Z,16Z,19Z)/22:6(4Z,7Z,10Z,13Z,16Z,19Z)/22:5(7Z,10Z,13Z,16Z,19Z)) (SMP0078576); Cardiolipin Biosynthesis CL(18:0/22:5(7Z,10Z,13Z,16Z,19Z)/22:6(4Z,7Z,10Z,13Z,16Z,19Z)/22:6(4Z,7Z,10Z,13Z,16Z,19Z)) (SMP0078577); Cardiolipin Biosynthesis CL(18:0/22:6(4Z,7Z,10Z,13Z,16Z,19Z)/16:1(9Z)/16:1(9Z)) (SMP0078578); Cardiolipin Biosynthesis CL(18:0/22:6(4Z,7Z,10Z,13Z,16Z,19Z)/16:1(9Z)/18:0) (SMP0078579); Cardiolipin Biosynthesis CL(18:0/22:6(4Z,7Z,10Z,13Z,16Z,19Z)/16:1(9Z)/22:6(4Z,7Z,10Z,13Z,16Z,19Z)) (SMP0078580); Cardiolipin Biosynthesis CL(18:0/22:6(4Z,7Z,10Z,13Z,16Z,19Z)/18:0/22:6(4Z,7Z,10Z,13Z,16Z,19Z)) (SMP0078581); Cardiolipin Biosynthesis CL(18:0/22:6(4Z,7Z,10Z,13Z,16Z,19Z)/18:1(11Z)/18:0) (SMP0078582); Cardiolipin Biosynthesis CL(18:0/22:6(4Z,7Z,10Z,13Z,16Z,19Z)/18:1(11Z)/18:1(11Z)) (SMP0078583); Cardiolipin Biosynthesis CL(18:0/22:6(4Z,7Z,10Z,13Z,16Z,19Z)/18:1(11Z)/18:1(9Z)) (SMP0078584); Cardiolipin Biosynthesis CL(18:0/22:6(4Z,7Z,10Z,13Z,16Z,19Z)/18:1(11Z)/22:6(4Z,7Z,10Z,13Z,16Z,19Z)) (SMP0078585); Cardiolipin Biosynthesis CL(18:0/22:6(4Z,7Z,10Z,13Z,16Z,19Z)/18:1(9Z)/18:0) (SMP0078586); Cardiolipin Biosynthesis CL(18:0/22:6(4Z,7Z,10Z,13Z,16Z,19Z)/18:1(9Z)/18:1(11Z)) (SMP0078587); Cardiolipin Biosynthesis CL(18:0/22:6(4Z,7Z,10Z,13Z,16Z,19Z)/18:1(9Z)/18:1(9Z)) (SMP0078588); Cardiolipin Biosynthesis CL(18:0/22:6(4Z,7Z,10Z,13Z,16Z,19Z)/18:1(9Z)/22:6(4Z,7Z,10Z,13Z,16Z,19Z)) (SMP0078589); Cardiolipin Biosynthesis CL(18:0/22:6(4Z,7Z,10Z,13Z,16Z,19Z)/18:2(9Z,12Z)/18:0) (SMP0078590); Cardiolipin Biosynthesis CL(18:0/22:6(4Z,7Z,10Z,13Z,16Z,19Z)/18:2(9Z,12Z)/18:2(9Z,12Z)) (SMP0078591); Cardiolipin Biosynthesis CL(18:0/22:6(4Z,7Z,10Z,13Z,16Z,19Z)/18:2(9Z,12Z)/22:6(4Z,7Z,10Z,13Z,16Z,19Z)) (SMP0078592); Cardiolipin Biosynthesis CL(18:0/22:6(4Z,7Z,10Z,13Z,16Z,19Z)/20:4(5Z,8Z,11Z,14Z)/18:0) (SMP0078593); Cardiolipin Biosynthesis CL(18:0/22:6(4Z,7Z,10Z,13Z,16Z,19Z)/20:4(5Z,8Z,11Z,14Z)/20:4(5Z,8Z,11Z,14Z)) (SMP0078594); Cardiolipin Biosynthesis CL(18:0/22:6(4Z,7Z,10Z,13Z,16Z,19Z)/20:4(5Z,8Z,11Z,14Z)/22:6(4Z,7Z,10Z,13Z,16Z,19Z)) (SMP0078595); Cardiolipin Biosynthesis CL(18:0/22:6(4Z,7Z,10Z,13Z,16Z,19Z)/22:5(4Z,7Z,10Z,13Z,16Z)/18:0) (SMP0078596); Cardiolipin Biosynthesis CL(18:0/22:6(4Z,7Z,10Z,13Z,16Z,19Z)/22:5(4Z,7Z,10Z,13Z,16Z)/22:5(4Z,7Z,10Z,13Z,16Z)) (SMP0078597); Cardiolipin Biosynthesis CL(18:0/22:6(4Z,7Z,10Z,13Z,16Z,19Z)/22:5(4Z,7Z,10Z,13Z,16Z)/22:5(7Z,10Z,13Z,16Z,19Z)) (SMP0078598); Cardiolipin Biosynthesis CL(18:0/22:6(4Z,7Z,10Z,13Z,16Z,19Z)/22:5(4Z,7Z,10Z,13Z,16Z)/22:6(4Z,7Z,10Z,13Z,16Z,19Z)) (SMP0078599); Cardiolipin Biosynthesis CL(18:0/22:6(4Z,7Z,10Z,13Z,16Z,19Z)/22:5(7Z,10Z,13Z,16Z,19Z)/18:0) (SMP0078600); Cardiolipin Biosynthesis CL(18:0/22:6(4Z,7Z,10Z,13Z,16Z,19Z)/22:5(7Z,10Z,13Z,16Z,19Z)/22:5(4Z,7Z,10Z,13Z,16Z)) (SMP0078601); Cardiolipin Biosynthesis CL(18:0/22:6(4Z,7Z,10Z,13Z,16Z,19Z)/22:5(7Z,10Z,13Z,16Z,19Z)/22:5(7Z,10Z,13Z,16Z,19Z)) (SMP0078602); Cardiolipin Biosynthesis CL(18:0/22:6(4Z,7Z,10Z,13Z,16Z,19Z)/22:5(7Z,10Z,13Z,16Z,19Z)/22:6(4Z,7Z,10Z,13Z,16Z,19Z)) (SMP0078603); Cardiolipin Biosynthesis CL(18:0/22:6(4Z,7Z,10Z,13Z,16Z,19Z)/22:6(4Z,7Z,10Z,13Z,16Z,19Z)/16:0) (SMP0078604); Cardiolipin Biosynthesis CL(18:0/22:6(4Z,7Z,10Z,13Z,16Z,19Z)/22:6(4Z,7Z,10Z,13Z,16Z,19Z)/16:1(9Z)) (SMP0078605); Cardiolipin Biosynthesis CL(18:0/22:6(4Z,7Z,10Z,13Z,16Z,19Z)/22:6(4Z,7Z,10Z,13Z,16Z,19Z)/18:0) (SMP0078606); Cardiolipin Biosynthesis CL(18:0/22:6(4Z,7Z,10Z,13Z,16Z,19Z)/22:6(4Z,7Z,10Z,13Z,16Z,19Z)/18:1(11Z)) (SMP0078607); Cardiolipin Biosynthesis CL(18:0/22:6(4Z,7Z,10Z,13Z,16Z,19Z)/22:6(4Z,7Z,10Z,13Z,16Z,19Z)/18:1(9Z)) (SMP0078608); Cardiolipin Biosynthesis CL(18:0/22:6(4Z,7Z,10Z,13Z,16Z,19Z)/22:6(4Z,7Z,10Z,13Z,16Z,19Z)/18:2(9Z,12Z)) (SMP0078609); Cardiolipin Biosynthesis CL(18:0/22:6(4Z,7Z,10Z,13Z,16Z,19Z)/22:6(4Z,7Z,10Z,13Z,16Z,19Z)/20:4(5Z,8Z,11Z,14Z)) (SMP0078610); Cardiolipin Biosynthesis CL(18:0/22:6(4Z,7Z,10Z,13Z,16Z,19Z)/22:6(4Z,7Z,10Z,13Z,16Z,19Z)/22:5(4Z,7Z,10Z,13Z,16Z)) (SMP0078611); Cardiolipin Biosynthesis CL(18:0/22:6(4Z,7Z,10Z,13Z,16Z,19Z)/22:6(4Z,7Z,10Z,13Z,16Z,19Z)/22:5(7Z,10Z,13Z,16Z,19Z)) (SMP0078612); Cardiolipin Biosynthesis CL(18:0/22:6(4Z,7Z,10Z,13Z,16Z,19Z)/22:6(4Z,7Z,10Z,13Z,16Z,19Z)/22:6(4Z,7Z,10Z,13Z,16Z,19Z)) (SMP0078613); Cardiolipin Biosynthesis CL(18:1(11Z)/16:0/18:1(11Z)/16:0) (SMP0078614); Cardiolipin Biosynthesis CL(18:1(11Z)/16:0/18:1(11Z)/16:1(9Z)) (SMP0078615); Cardiolipin Biosynthesis CL(18:1(11Z)/16:0/18:1(11Z)/18:0) (SMP0078616); Cardiolipin Biosynthesis CL(18:1(11Z)/16:0/18:1(11Z)/18:1(11Z)) (SMP0078617); Cardiolipin Biosynthesis CL(18:1(11Z)/16:0/18:1(11Z)/18:1(9Z)) (SMP0078618); Cardiolipin Biosynthesis CL(18:1(11Z)/16:0/18:1(11Z)/18:2(9Z,12Z)) (SMP0078619); Cardiolipin Biosynthesis CL(18:1(11Z)/16:0/18:1(11Z)/20:4(5Z,8Z,11Z,14Z)) (SMP0078620); Cardiolipin Biosynthesis CL(18:1(11Z)/16:0/18:1(11Z)/22:5(4Z,7Z,10Z,13Z,16Z)) (SMP0078621); Cardiolipin Biosynthesis CL(18:1(11Z)/16:0/18:1(11Z)/22:5(7Z,10Z,13Z,16Z,19Z)) (SMP0078622); Cardiolipin Biosynthesis CL(18:1(11Z)/16:0/18:1(11Z)/22:6(4Z,7Z,10Z,13Z,16Z,19Z)) (SMP0078623); Cardiolipin Biosynthesis CL(18:1(11Z)/16:0/18:1(9Z)/16:0) (SMP0078624); Cardiolipin Biosynthesis CL(18:1(11Z)/16:0/18:1(9Z)/16:1(9Z)) (SMP0078625); Cardiolipin Biosynthesis CL(18:1(11Z)/16:0/18:1(9Z)/18:0) (SMP0078626); Cardiolipin Biosynthesis CL(18:1(11Z)/16:0/18:1(9Z)/18:1(11Z)) (SMP0078627); Cardiolipin Biosynthesis CL(18:1(11Z)/16:0/18:1(9Z)/18:1(9Z)) (SMP0078628); Cardiolipin Biosynthesis CL(18:1(11Z)/16:0/18:1(9Z)/18:2(9Z,12Z)) (SMP0078629); Cardiolipin Biosynthesis CL(18:1(11Z)/16:0/18:1(9Z)/20:4(5Z,8Z,11Z,14Z)) (SMP0078630); Cardiolipin Biosynthesis CL(18:1(11Z)/16:0/18:1(9Z)/22:5(4Z,7Z,10Z,13Z,16Z)) (SMP0078631); Cardiolipin Biosynthesis CL(18:1(11Z)/16:0/18:1(9Z)/22:5(7Z,10Z,13Z,16Z,19Z)) (SMP0078632); Cardiolipin Biosynthesis CL(18:1(11Z)/16:0/18:1(9Z)/22:6(4Z,7Z,10Z,13Z,16Z,19Z)) (SMP0078633); Cardiolipin Biosynthesis CL(18:1(11Z)/16:0/18:2(9Z,12Z)/16:0) (SMP0078634); Cardiolipin Biosynthesis CL(18:1(11Z)/16:0/18:2(9Z,12Z)/18:1(11Z)) (SMP0078635); Cardiolipin Biosynthesis CL(18:1(11Z)/16:0/18:2(9Z,12Z)/18:1(9Z)) (SMP0078636); Cardiolipin Biosynthesis CL(18:1(11Z)/16:0/18:2(9Z,12Z)/18:2(9Z,12Z)) (SMP0078637); Cardiolipin Biosynthesis CL(18:1(11Z)/16:0/20:4(5Z,8Z,11Z,14Z)/16:0) (SMP0078638); Cardiolipin Biosynthesis CL(18:1(11Z)/16:0/20:4(5Z,8Z,11Z,14Z)/18:1(11Z)) (SMP0078639); Cardiolipin Biosynthesis CL(18:1(11Z)/16:0/20:4(5Z,8Z,11Z,14Z)/18:1(9Z)) (SMP0078640); Cardiolipin Biosynthesis CL(18:1(11Z)/16:0/20:4(5Z,8Z,11Z,14Z)/20:4(5Z,8Z,11Z,14Z)) (SMP0078641); Cardiolipin Biosynthesis CL(18:1(11Z)/16:0/22:5(4Z,7Z,10Z,13Z,16Z)/16:0) (SMP0078642); Cardiolipin Biosynthesis CL(18:1(11Z)/16:0/22:5(4Z,7Z,10Z,13Z,16Z)/18:1(11Z)) (SMP0078643); Cardiolipin Biosynthesis CL(18:1(11Z)/16:0/22:5(4Z,7Z,10Z,13Z,16Z)/18:1(9Z)) (SMP0078644); Cardiolipin Biosynthesis CL(18:1(11Z)/16:0/22:5(4Z,7Z,10Z,13Z,16Z)/22:5(4Z,7Z,10Z,13Z,16Z)) (SMP0078645); Cardiolipin Biosynthesis CL(18:1(11Z)/16:0/22:5(4Z,7Z,10Z,13Z,16Z)/22:5(7Z,10Z,13Z,16Z,19Z)) (SMP0078646); Cardiolipin Biosynthesis CL(18:1(11Z)/16:0/22:5(7Z,10Z,13Z,16Z,19Z)/16:0) (SMP0078647); Cardiolipin Biosynthesis CL(18:1(11Z)/16:0/22:5(7Z,10Z,13Z,16Z,19Z)/18:1(11Z)) (SMP0078648); Cardiolipin Biosynthesis CL(18:1(11Z)/16:0/22:5(7Z,10Z,13Z,16Z,19Z)/18:1(9Z)) (SMP0078649); Cardiolipin Biosynthesis CL(18:1(11Z)/16:0/22:5(7Z,10Z,13Z,16Z,19Z)/22:5(4Z,7Z,10Z,13Z,16Z)) (SMP0078650); Cardiolipin Biosynthesis CL(18:1(11Z)/16:0/22:5(7Z,10Z,13Z,16Z,19Z)/22:5(7Z,10Z,13Z,16Z,19Z)) (SMP0078651); Cardiolipin Biosynthesis CL(18:1(11Z)/16:0/22:6(4Z,7Z,10Z,13Z,16Z,19Z)/16:0) (SMP0078652); Cardiolipin Biosynthesis CL(18:1(11Z)/16:0/22:6(4Z,7Z,10Z,13Z,16Z,19Z)/18:1(11Z)) (SMP0078653); Cardiolipin Biosynthesis CL(18:1(11Z)/16:0/22:6(4Z,7Z,10Z,13Z,16Z,19Z)/18:1(9Z)) (SMP0078654); Cardiolipin Biosynthesis CL(18:1(11Z)/16:0/22:6(4Z,7Z,10Z,13Z,16Z,19Z)/22:6(4Z,7Z,10Z,13Z,16Z,19Z)) (SMP0078655); Cardiolipin Biosynthesis CL(18:1(11Z)/16:1(9Z)/18:1(11Z)/16:1(9Z)) (SMP0078656); Cardiolipin Biosynthesis CL(18:1(11Z)/16:1(9Z)/18:1(11Z)/18:1(11Z)) (SMP0078657); Cardiolipin Biosynthesis CL(18:1(11Z)/16:1(9Z)/18:1(11Z)/18:1(9Z)) (SMP0078658); Cardiolipin Biosynthesis CL(18:1(11Z)/16:1(9Z)/18:1(11Z)/18:2(9Z,12Z)) (SMP0078659); Cardiolipin Biosynthesis CL(18:1(11Z)/16:1(9Z)/18:1(11Z)/20:4(5Z,8Z,11Z,14Z)) (SMP0078660); Cardiolipin Biosynthesis CL(18:1(11Z)/16:1(9Z)/18:1(11Z)/22:5(4Z,7Z,10Z,13Z,16Z)) (SMP0078661); Cardiolipin Biosynthesis CL(18:1(11Z)/16:1(9Z)/18:1(11Z)/22:5(7Z,10Z,13Z,16Z,19Z)) (SMP0078662); Cardiolipin Biosynthesis CL(18:1(11Z)/16:1(9Z)/18:1(11Z)/22:6(4Z,7Z,10Z,13Z,16Z,19Z)) (SMP0078663); Cardiolipin Biosynthesis CL(18:1(11Z)/16:1(9Z)/18:1(9Z)/16:0) (SMP0078664); Cardiolipin Biosynthesis CL(18:1(11Z)/16:1(9Z)/18:1(9Z)/16:1(9Z)) (SMP0078665); Cardiolipin Biosynthesis CL(18:1(11Z)/16:1(9Z)/18:1(9Z)/18:0) (SMP0078666); Cardiolipin Biosynthesis CL(18:1(11Z)/16:1(9Z)/18:1(9Z)/18:1(11Z)) (SMP0078667); Cardiolipin Biosynthesis CL(18:1(11Z)/16:1(9Z)/18:1(9Z)/18:1(9Z)) (SMP0078668); Cardiolipin Biosynthesis CL(18:1(11Z)/16:1(9Z)/18:1(9Z)/18:2(9Z,12Z)) (SMP0078669); Cardiolipin Biosynthesis CL(18:1(11Z)/16:1(9Z)/18:1(9Z)/20:4(5Z,8Z,11Z,14Z)) (SMP0078670); Cardiolipin Biosynthesis CL(18:1(11Z)/16:1(9Z)/18:1(9Z)/22:5(4Z,7Z,10Z,13Z,16Z)) (SMP0078671); Cardiolipin Biosynthesis CL(18:1(11Z)/16:1(9Z)/18:1(9Z)/22:5(7Z,10Z,13Z,16Z,19Z)) (SMP0078672); Cardiolipin Biosynthesis CL(18:1(11Z)/16:1(9Z)/18:1(9Z)/22:6(4Z,7Z,10Z,13Z,16Z,19Z)) (SMP0078673); Cardiolipin Biosynthesis CL(18:1(11Z)/16:1(9Z)/18:2(9Z,12Z)/16:1(9Z)) (SMP0078674); Cardiolipin Biosynthesis CL(18:1(11Z)/16:1(9Z)/18:2(9Z,12Z)/18:1(11Z)) (SMP0078675); Cardiolipin Biosynthesis CL(18:1(11Z)/16:1(9Z)/18:2(9Z,12Z)/18:1(9Z)) (SMP0078676); Cardiolipin Biosynthesis CL(18:1(11Z)/16:1(9Z)/18:2(9Z,12Z)/18:2(9Z,12Z)) (SMP0078677); Cardiolipin Biosynthesis CL(18:1(11Z)/16:1(9Z)/20:4(5Z,8Z,11Z,14Z)/16:1(9Z)) (SMP0078678); Cardiolipin Biosynthesis CL(18:1(11Z)/16:1(9Z)/20:4(5Z,8Z,11Z,14Z)/18:1(11Z)) (SMP0078679); Cardiolipin Biosynthesis CL(18:1(11Z)/16:1(9Z)/20:4(5Z,8Z,11Z,14Z)/18:1(9Z)) (SMP0078680); Cardiolipin Biosynthesis CL(18:1(11Z)/16:1(9Z)/20:4(5Z,8Z,11Z,14Z)/20:4(5Z,8Z,11Z,14Z)) (SMP0078681); Cardiolipin Biosynthesis CL(18:1(11Z)/16:1(9Z)/22:5(4Z,7Z,10Z,13Z,16Z)/16:1(9Z)) (SMP0078682); Cardiolipin Biosynthesis CL(18:1(11Z)/16:1(9Z)/22:5(4Z,7Z,10Z,13Z,16Z)/18:1(11Z)) (SMP0078683); Cardiolipin Biosynthesis CL(18:1(11Z)/16:1(9Z)/22:5(4Z,7Z,10Z,13Z,16Z)/18:1(9Z)) (SMP0078684); Cardiolipin Biosynthesis CL(18:1(11Z)/16:1(9Z)/22:5(4Z,7Z,10Z,13Z,16Z)/22:5(4Z,7Z,10Z,13Z,16Z)) (SMP0078685); Cardiolipin Biosynthesis CL(18:1(11Z)/16:1(9Z)/22:5(4Z,7Z,10Z,13Z,16Z)/22:5(7Z,10Z,13Z,16Z,19Z)) (SMP0078686); Cardiolipin Biosynthesis CL(18:1(11Z)/16:1(9Z)/22:5(7Z,10Z,13Z,16Z,19Z)/16:1(9Z)) (SMP0078687); Cardiolipin Biosynthesis CL(18:1(11Z)/16:1(9Z)/22:5(7Z,10Z,13Z,16Z,19Z)/18:1(11Z)) (SMP0078688); Cardiolipin Biosynthesis CL(18:1(11Z)/16:1(9Z)/22:5(7Z,10Z,13Z,16Z,19Z)/18:1(9Z)) (SMP0078689); Cardiolipin Biosynthesis CL(18:1(11Z)/16:1(9Z)/22:5(7Z,10Z,13Z,16Z,19Z)/22:5(4Z,7Z,10Z,13Z,16Z)) (SMP0078690); Cardiolipin Biosynthesis CL(18:1(11Z)/16:1(9Z)/22:5(7Z,10Z,13Z,16Z,19Z)/22:5(7Z,10Z,13Z,16Z,19Z)) (SMP0078691); Cardiolipin Biosynthesis CL(18:1(11Z)/16:1(9Z)/22:6(4Z,7Z,10Z,13Z,16Z,19Z)/16:1(9Z)) (SMP0078692); Cardiolipin Biosynthesis CL(18:1(11Z)/16:1(9Z)/22:6(4Z,7Z,10Z,13Z,16Z,19Z)/18:1(11Z)) (SMP0078693); Cardiolipin Biosynthesis CL(18:1(11Z)/16:1(9Z)/22:6(4Z,7Z,10Z,13Z,16Z,19Z)/18:1(9Z)) (SMP0078694); Cardiolipin Biosynthesis CL(18:1(11Z)/16:1(9Z)/22:6(4Z,7Z,10Z,13Z,16Z,19Z)/22:6(4Z,7Z,10Z,13Z,16Z,19Z)) (SMP0078695); Cardiolipin Biosynthesis CL(18:1(11Z)/18:0/18:1(11Z)/16:1(9Z)) (SMP0078696); Cardiolipin Biosynthesis CL(18:1(11Z)/18:0/18:1(11Z)/18:0) (SMP0078697); Cardiolipin Biosynthesis CL(18:1(11Z)/18:0/18:1(11Z)/18:1(11Z)) (SMP0078698); Cardiolipin Biosynthesis CL(18:1(11Z)/18:0/18:1(11Z)/18:1(9Z)) (SMP0078699); Cardiolipin Biosynthesis CL(18:1(11Z)/18:0/18:1(11Z)/18:2(9Z,12Z)) (SMP0078700); Cardiolipin Biosynthesis CL(18:1(11Z)/18:0/18:1(11Z)/20:4(5Z,8Z,11Z,14Z)) (SMP0078701); Cardiolipin Biosynthesis CL(18:1(11Z)/18:0/18:1(11Z)/22:5(4Z,7Z,10Z,13Z,16Z)) (SMP0078702); Cardiolipin Biosynthesis CL(18:1(11Z)/18:0/18:1(11Z)/22:5(7Z,10Z,13Z,16Z,19Z)) (SMP0078703); Cardiolipin Biosynthesis CL(18:1(11Z)/18:0/18:1(11Z)/22:6(4Z,7Z,10Z,13Z,16Z,19Z)) (SMP0078704); Cardiolipin Biosynthesis CL(18:1(11Z)/18:0/18:1(9Z)/16:0) (SMP0078705); Cardiolipin Biosynthesis CL(18:1(11Z)/18:0/18:1(9Z)/16:1(9Z)) (SMP0078706); Cardiolipin Biosynthesis CL(18:1(11Z)/18:0/18:1(9Z)/18:0) (SMP0078707); Cardiolipin Biosynthesis CL(18:1(11Z)/18:0/18:1(9Z)/18:1(11Z)) (SMP0078708); Cardiolipin Biosynthesis CL(18:1(11Z)/18:0/18:1(9Z)/18:1(9Z)) (SMP0078709); Cardiolipin Biosynthesis CL(18:1(11Z)/18:0/18:1(9Z)/18:2(9Z,12Z)) (SMP0078710); Cardiolipin Biosynthesis CL(18:1(11Z)/18:0/18:1(9Z)/20:4(5Z,8Z,11Z,14Z)) (SMP0078711); Cardiolipin Biosynthesis CL(18:1(11Z)/18:0/18:1(9Z)/22:5(4Z,7Z,10Z,13Z,16Z)) (SMP0078712); Cardiolipin Biosynthesis CL(18:1(11Z)/18:0/18:1(9Z)/22:5(7Z,10Z,13Z,16Z,19Z)) (SMP0078713); Cardiolipin Biosynthesis CL(18:1(11Z)/18:0/18:1(9Z)/22:6(4Z,7Z,10Z,13Z,16Z,19Z)) (SMP0078714); Cardiolipin Biosynthesis CL(18:1(11Z)/18:0/18:2(9Z,12Z)/18:0) (SMP0078715); Cardiolipin Biosynthesis CL(18:1(11Z)/18:0/18:2(9Z,12Z)/18:1(11Z)) (SMP0078716); Cardiolipin Biosynthesis CL(18:1(11Z)/18:0/18:2(9Z,12Z)/18:1(9Z)) (SMP0078717); Cardiolipin Biosynthesis CL(18:1(11Z)/18:0/18:2(9Z,12Z)/18:2(9Z,12Z)) (SMP0078718); Cardiolipin Biosynthesis CL(18:1(11Z)/18:0/20:4(5Z,8Z,11Z,14Z)/18:0) (SMP0078719); Cardiolipin Biosynthesis CL(18:1(11Z)/18:0/20:4(5Z,8Z,11Z,14Z)/18:1(11Z)) (SMP0078720); Cardiolipin Biosynthesis CL(18:1(11Z)/18:0/20:4(5Z,8Z,11Z,14Z)/18:1(9Z)) (SMP0078721); Cardiolipin Biosynthesis CL(18:1(11Z)/18:0/20:4(5Z,8Z,11Z,14Z)/20:4(5Z,8Z,11Z,14Z)) (SMP0078722); Cardiolipin Biosynthesis CL(18:1(11Z)/18:0/22:5(4Z,7Z,10Z,13Z,16Z)/18:0) (SMP0078723); Cardiolipin Biosynthesis CL(18:1(11Z)/18:0/22:5(4Z,7Z,10Z,13Z,16Z)/18:1(11Z)) (SMP0078724); Cardiolipin Biosynthesis CL(18:1(11Z)/18:0/22:5(4Z,7Z,10Z,13Z,16Z)/18:1(9Z)) (SMP0078725); Cardiolipin Biosynthesis CL(18:1(11Z)/18:0/22:5(4Z,7Z,10Z,13Z,16Z)/22:5(4Z,7Z,10Z,13Z,16Z)) (SMP0078726); Cardiolipin Biosynthesis CL(18:1(11Z)/18:0/22:5(4Z,7Z,10Z,13Z,16Z)/22:5(7Z,10Z,13Z,16Z,19Z)) (SMP0078727); Cardiolipin Biosynthesis CL(18:1(11Z)/18:0/22:5(7Z,10Z,13Z,16Z,19Z)/18:0) (SMP0078728); Cardiolipin Biosynthesis CL(18:1(11Z)/18:0/22:5(7Z,10Z,13Z,16Z,19Z)/18:1(11Z)) (SMP0078729); Cardiolipin Biosynthesis CL(18:1(11Z)/18:0/22:5(7Z,10Z,13Z,16Z,19Z)/18:1(9Z)) (SMP0078730); Cardiolipin Biosynthesis CL(18:1(11Z)/18:0/22:5(7Z,10Z,13Z,16Z,19Z)/22:5(4Z,7Z,10Z,13Z,16Z)) (SMP0078731); Cardiolipin Biosynthesis CL(18:1(11Z)/18:0/22:5(7Z,10Z,13Z,16Z,19Z)/22:5(7Z,10Z,13Z,16Z,19Z)) (SMP0078732); Cardiolipin Biosynthesis CL(18:1(11Z)/18:0/22:6(4Z,7Z,10Z,13Z,16Z,19Z)/18:0) (SMP0078733); Cardiolipin Biosynthesis CL(18:1(11Z)/18:0/22:6(4Z,7Z,10Z,13Z,16Z,19Z)/18:1(11Z)) (SMP0078734); Cardiolipin Biosynthesis CL(18:1(11Z)/18:0/22:6(4Z,7Z,10Z,13Z,16Z,19Z)/18:1(9Z)) (SMP0078735); Cardiolipin Biosynthesis CL(18:1(11Z)/18:0/22:6(4Z,7Z,10Z,13Z,16Z,19Z)/22:6(4Z,7Z,10Z,13Z,16Z,19Z)) (SMP0078736); Cardiolipin Biosynthesis CL(18:1(11Z)/18:1(11Z)/18:1(11Z)/18:1(11Z)) (SMP0078737); Cardiolipin Biosynthesis CL(18:1(11Z)/18:1(11Z)/18:1(11Z)/18:1(9Z)) (SMP0078738); Cardiolipin Biosynthesis CL(18:1(11Z)/18:1(11Z)/18:1(11Z)/18:2(9Z,12Z)) (SMP0078739); Cardiolipin Biosynthesis CL(18:1(11Z)/18:1(11Z)/18:1(11Z)/20:4(5Z,8Z,11Z,14Z)) (SMP0078740); Cardiolipin Biosynthesis CL(18:1(11Z)/18:1(11Z)/18:1(11Z)/22:5(4Z,7Z,10Z,13Z,16Z)) (SMP0078741); Cardiolipin Biosynthesis CL(18:1(11Z)/18:1(11Z)/18:1(11Z)/22:5(7Z,10Z,13Z,16Z,19Z)) (SMP0078742); Cardiolipin Biosynthesis CL(18:1(11Z)/18:1(11Z)/18:1(11Z)/22:6(4Z,7Z,10Z,13Z,16Z,19Z)) (SMP0078743); Cardiolipin Biosynthesis CL(18:1(11Z)/18:1(11Z)/18:1(9Z)/16:0) (SMP0078744); Cardiolipin Biosynthesis CL(18:1(11Z)/18:1(11Z)/18:1(9Z)/16:1(9Z)) (SMP0078745); Cardiolipin Biosynthesis CL(18:1(11Z)/18:1(11Z)/18:1(9Z)/18:0) (SMP0078746); Cardiolipin Biosynthesis CL(18:1(11Z)/18:1(11Z)/18:1(9Z)/18:1(11Z)) (SMP0078747); Cardiolipin Biosynthesis CL(18:1(11Z)/18:1(11Z)/18:1(9Z)/18:1(9Z)) (SMP0078748); Cardiolipin Biosynthesis CL(18:1(11Z)/18:1(11Z)/18:1(9Z)/18:2(9Z,12Z)) (SMP0078749); Cardiolipin Biosynthesis CL(18:1(11Z)/18:1(11Z)/18:1(9Z)/20:4(5Z,8Z,11Z,14Z)) (SMP0078750); Cardiolipin Biosynthesis CL(18:1(11Z)/18:1(11Z)/18:1(9Z)/22:5(4Z,7Z,10Z,13Z,16Z)) (SMP0078751); Cardiolipin Biosynthesis CL(18:1(11Z)/18:1(11Z)/18:1(9Z)/22:5(7Z,10Z,13Z,16Z,19Z)) (SMP0078752); Cardiolipin Biosynthesis CL(18:1(11Z)/18:1(11Z)/18:1(9Z)/22:6(4Z,7Z,10Z,13Z,16Z,19Z)) (SMP0078753); Cardiolipin Biosynthesis CL(18:1(11Z)/18:1(11Z)/18:2(9Z,12Z)/16:0) (SMP0078754); Cardiolipin Biosynthesis CL(18:1(11Z)/18:1(11Z)/18:2(9Z,12Z)/16:1(9Z)) (SMP0078755); Cardiolipin Biosynthesis CL(18:1(11Z)/18:1(11Z)/18:2(9Z,12Z)/18:0) (SMP0078756); Cardiolipin Biosynthesis CL(18:1(11Z)/18:1(11Z)/18:2(9Z,12Z)/18:1(11Z)) (SMP0078757); Cardiolipin Biosynthesis CL(18:1(11Z)/18:1(11Z)/18:2(9Z,12Z)/18:1(9Z)) (SMP0078758); Cardiolipin Biosynthesis CL(18:1(11Z)/18:1(11Z)/18:2(9Z,12Z)/18:2(9Z,12Z)) (SMP0078759); Cardiolipin Biosynthesis CL(18:1(11Z)/18:1(11Z)/18:2(9Z,12Z)/20:4(5Z,8Z,11Z,14Z)) (SMP0078760); Cardiolipin Biosynthesis CL(18:1(11Z)/18:1(11Z)/18:2(9Z,12Z)/22:5(4Z,7Z,10Z,13Z,16Z)) (SMP0078761); Cardiolipin Biosynthesis CL(18:1(11Z)/18:1(11Z)/18:2(9Z,12Z)/22:5(7Z,10Z,13Z,16Z,19Z)) (SMP0078762); Cardiolipin Biosynthesis CL(18:1(11Z)/18:1(11Z)/18:2(9Z,12Z)/22:6(4Z,7Z,10Z,13Z,16Z,19Z)) (SMP0078763); Cardiolipin Biosynthesis CL(18:1(11Z)/18:1(11Z)/20:4(5Z,8Z,11Z,14Z)/16:0) (SMP0078764); Cardiolipin Biosynthesis CL(18:1(11Z)/18:1(11Z)/20:4(5Z,8Z,11Z,14Z)/16:1(9Z)) (SMP0078765); Cardiolipin Biosynthesis CL(18:1(11Z)/18:1(11Z)/20:4(5Z,8Z,11Z,14Z)/18:0) (SMP0078766); Cardiolipin Biosynthesis CL(18:1(11Z)/18:1(11Z)/20:4(5Z,8Z,11Z,14Z)/18:1(11Z)) (SMP0078767); Cardiolipin Biosynthesis CL(18:1(11Z)/18:1(11Z)/20:4(5Z,8Z,11Z,14Z)/18:1(9Z)) (SMP0078768); Cardiolipin Biosynthesis CL(18:1(11Z)/18:1(11Z)/20:4(5Z,8Z,11Z,14Z)/18:2(9Z,12Z)) (SMP0078769); Cardiolipin Biosynthesis CL(18:1(11Z)/18:1(11Z)/20:4(5Z,8Z,11Z,14Z)/20:4(5Z,8Z,11Z,14Z)) (SMP0078770); Cardiolipin Biosynthesis CL(18:1(11Z)/18:1(11Z)/20:4(5Z,8Z,11Z,14Z)/22:5(4Z,7Z,10Z,13Z,16Z)) (SMP0078771); Cardiolipin Biosynthesis CL(18:1(11Z)/18:1(11Z)/20:4(5Z,8Z,11Z,14Z)/22:5(7Z,10Z,13Z,16Z,19Z)) (SMP0078772); Cardiolipin Biosynthesis CL(18:1(11Z)/18:1(11Z)/20:4(5Z,8Z,11Z,14Z)/22:6(4Z,7Z,10Z,13Z,16Z,19Z)) (SMP0078773); Cardiolipin Biosynthesis CL(18:1(11Z)/18:1(11Z)/22:5(4Z,7Z,10Z,13Z,16Z)/16:0) (SMP0078774); Cardiolipin Biosynthesis CL(18:1(11Z)/18:1(11Z)/22:5(4Z,7Z,10Z,13Z,16Z)/16:1(9Z)) (SMP0078775); Cardiolipin Biosynthesis CL(18:1(11Z)/18:1(11Z)/22:5(4Z,7Z,10Z,13Z,16Z)/18:0) (SMP0078776); Cardiolipin Biosynthesis CL(18:1(11Z)/18:1(11Z)/22:5(4Z,7Z,10Z,13Z,16Z)/18:1(11Z)) (SMP0078777); Cardiolipin Biosynthesis CL(18:1(11Z)/18:1(11Z)/22:5(4Z,7Z,10Z,13Z,16Z)/18:1(9Z)) (SMP0078778); Cardiolipin Biosynthesis CL(18:1(11Z)/18:1(11Z)/22:5(4Z,7Z,10Z,13Z,16Z)/18:2(9Z,12Z)) (SMP0078779); Cardiolipin Biosynthesis CL(18:1(11Z)/18:1(11Z)/22:5(4Z,7Z,10Z,13Z,16Z)/20:4(5Z,8Z,11Z,14Z)) (SMP0078780); Cardiolipin Biosynthesis CL(18:1(11Z)/18:1(11Z)/22:5(4Z,7Z,10Z,13Z,16Z)/22:5(4Z,7Z,10Z,13Z,16Z)) (SMP0078781); Cardiolipin Biosynthesis CL(18:1(11Z)/18:1(11Z)/22:5(4Z,7Z,10Z,13Z,16Z)/22:5(7Z,10Z,13Z,16Z,19Z)) (SMP0078782); Cardiolipin Biosynthesis CL(18:1(11Z)/18:1(11Z)/22:5(4Z,7Z,10Z,13Z,16Z)/22:6(4Z,7Z,10Z,13Z,16Z,19Z)) (SMP0078783); Cardiolipin Biosynthesis CL(18:1(11Z)/18:1(11Z)/22:5(7Z,10Z,13Z,16Z,19Z)/16:0) (SMP0078784); Cardiolipin Biosynthesis CL(18:1(11Z)/18:1(11Z)/22:5(7Z,10Z,13Z,16Z,19Z)/16:1(9Z)) (SMP0078785); Cardiolipin Biosynthesis CL(18:1(11Z)/18:1(11Z)/22:5(7Z,10Z,13Z,16Z,19Z)/18:0) (SMP0078786); Cardiolipin Biosynthesis CL(18:1(11Z)/18:1(11Z)/22:5(7Z,10Z,13Z,16Z,19Z)/18:1(11Z)) (SMP0078787); Cardiolipin Biosynthesis CL(18:1(11Z)/18:1(11Z)/22:5(7Z,10Z,13Z,16Z,19Z)/18:1(9Z)) (SMP0078788); Cardiolipin Biosynthesis CL(18:1(11Z)/18:1(11Z)/22:5(7Z,10Z,13Z,16Z,19Z)/18:2(9Z,12Z)) (SMP0078789); Cardiolipin Biosynthesis CL(18:1(11Z)/18:1(11Z)/22:5(7Z,10Z,13Z,16Z,19Z)/20:4(5Z,8Z,11Z,14Z)) (SMP0078790); Cardiolipin Biosynthesis CL(18:1(11Z)/18:1(11Z)/22:5(7Z,10Z,13Z,16Z,19Z)/22:5(4Z,7Z,10Z,13Z,16Z)) (SMP0078791)